Ortholog: feruloyl esterase
KEGG ortholog K21016
Symbol: FAEA
EC: 3.1.1.73
